Snap29 (MGI:MGI:1914724)
GO-CAM causal activity model. Organism: Mus musculus.

Annotated activities:
- Snap29 has syntaxin binding [sequence orthology: GO_REF:0000008]